Possible Homo sapiens genes, matched automatically to the figure's text: CASK, EHD2, EEA1, RAB10, DENND4C, EHD1, RAB17, EHD3, M6PR, RAB7A, EHD4, EGFR, RAB7B, LAMP2

Caption: Processes responsible for the synthesis, trafficking, and degradation of membrane proteins. A simplified schematic representation of the anterograde (forward) vesicular trafficking pathway by which newly synthesized ion channels reach (and are retained at) the surface membrane, as well as established endocytic recycling pathways. Also shown are some of the major trafficking proteins involved and examples of pathway-specific cargo (red boxes). For detailed information, the reader is referred to specialized reviews on this subject (, , , , ).
Paper: KATP Channels in the Cardiovascular System. Monique N. Foster, et al. Physiol Rev. 2016 Jan;96(1):177-252. PMC4698399, F8
Pathway figure: Processes responsible for the synthesis, trafficking, and degradation of membrane proteins
